iECIAI39_1322: Arginine and Proline Metabolism
Organism: Escherichia coli IAI39
40 reactions and 39 genes.

1. Acetylornithine deacetylase (ACODA), EC 3.5.1.16, 3.5.1.14
   N2-Acetyl-L-ornithine + H2O -> Acetate + Ornithine  (cytosol)
   Genes: argE [ECIAI39_3032]

2. Ornithine carbamoyltransferase (OCBT), EC 2.1.3.3
   Carbamoyl phosphate + Ornithine <-> L-Citrulline + H+ + Phosphate  (cytosol)
   Genes: argI [ECIAI39_4727]

3. Argininosuccinate synthase (ARGSS), EC 6.3.4.5
   L-Aspartate + ATP + L-Citrulline -> AMP + N(omega)-(L-Arginino)succinate + H+ + Diphosphate  (cytosol)
   Genes: argG [ECIAI39_3668]

4. Argininosuccinate lyase (ARGSL), EC 4.3.2.1
   N(omega)-(L-Arginino)succinate <-> L-Arginine + Fumarate  (cytosol)
   Genes: argH [ECIAI39_3029]

5. Arginine decarboxylase (ARGDC), EC 4.1.1.19
   L-Arginine + H+ -> Agmatine + CO2  (cytosol)
   Genes: adiA [ECIAI39_4541]

6. Agmatinase (AGMT), EC 3.5.3.11
   Agmatine + H2O -> Putrescine + Urea  (cytosol)
   Genes: speB [ECIAI39_3356]

7. Putrescine Transaminase (PTRCTA), EC 2.6.1.29, 2.6.1.82
   2-Oxoglutarate + Putrescine -> 4-Aminobutanal + L-Glutamate  (cytosol)
   Genes: ygjG [ECIAI39_3571]

8. N-acetylglutamate synthase (ACGS), EC 2.3.1.1
   Acetyl-CoA + L-Glutamate -> N-Acetyl-L-glutamate + CoA + H+  (cytosol)
   Genes: argA [ECIAI39_3237]

9. Acetylglutamate kinase (ACGK), EC 2.7.2.8
   N-Acetyl-L-glutamate + ATP -> N-Acetyl-L-glutamyl 5-phosphate + ADP  (cytosol)
   Genes: argB [ECIAI39_3030]

10. N-acetyl-g-glutamyl-phosphate reductase (AGPR), EC 1.2.1.38
   N-Acetyl-L-glutamate 5-semialdehyde + NADP+ + Phosphate <-> N-Acetyl-L-glutamyl 5-phosphate + H+ + NADPH  (cytosol)
   Genes: argC [ECIAI39_3031]

11. Acetylornithine transaminase (ACOTA), EC 2.6.1.11
   N2-Acetyl-L-ornithine + 2-Oxoglutarate <-> N-Acetyl-L-glutamate 5-semialdehyde + L-Glutamate  (cytosol)
   Genes: astC [ECIAI39_1306] or argD [ECIAI39_3843]

12. N-acetylornithine deacetylase (NACODA)
   N-Acetyl-L-glutamate 5-semialdehyde + H2O -> Acetate + L-Glutamate 5-semialdehyde  (cytosol)
   Genes: argE [ECIAI39_3032]

13. L-glutamate 5-semialdehyde dehydratase (spontaneous) (G5SADs)
   L-Glutamate 5-semialdehyde -> 1-Pyrroline-5-carboxylate + H2O + H+  (cytosol)
   Genes: none (spontaneous)

14. 1-pyrroline-5-carboxylate dehydrogenase (P5CD), EC 1.5.1.12, 1.2.1.88
   1-Pyrroline-5-carboxylate + 2 H2O + NAD+ -> L-Glutamate + H+ + NADH  (cytosol)
   Genes: putA [ECIAI39_2141]

15. Glutamate 5-kinase (GLU5K), EC 2.7.2.11
   ATP + L-Glutamate -> ADP + L-Glutamate 5-phosphate  (cytosol)
   Genes: proB [ECIAI39_0409]

16. Glutamate-5-semialdehyde dehydrogenase (G5SD), EC 1.2.1.41
   L-Glutamate 5-phosphate + H+ + NADPH -> L-Glutamate 5-semialdehyde + NADP+ + Phosphate  (cytosol)
   Genes: proA [ECIAI39_0408]

17. 2-keto-4-methylthiobutyrate transamination (UNK3), EC 2.6.1.57, 2.6.1.5
   2-keto-4-methylthiobutyrate + L-Glutamate -> 2-Oxoglutarate + L-Methionine  (cytosol)
   Genes: tyrB [ECIAI39_4474]

18. 4-aminobutyrate transaminase (ABTA), EC 2.6.1.19
   4-Aminobutanoate + 2-Oxoglutarate -> L-Glutamate + Succinic semialdehyde  (cytosol)
   Genes: gabT [ECIAI39_2848] or puuE [ECIAI39_1653]

19. Gamma-hydroxybutyrate dehydrogenase (NADH) (GHBDHx), EC 1.1.1.61
   H+ + NADH + Succinic semialdehyde <-> Gamma-hydroxybutyrate + NAD+  (cytosol)
   Genes: yihU [ECIAI39_3118]

20. Succinate-semialdehyde dehydrogenase (NADP) (SSALy), EC 1.2.1.79, 1.2.1.16
   H2O + NADP+ + Succinic semialdehyde -> 2 H+ + NADPH + Succinate  (cytosol)
   Genes: gabD [ECIAI39_2847] or yneI [ECIAI39_1789]

21. Succinate-semialdehyde dehydrogenase (NAD) (SSALx), EC 1.2.1.16, 1.2.1.24
   H2O + NAD+ + Succinic semialdehyde -> 2 H+ + NADH + Succinate  (cytosol)
   Genes: yneI [ECIAI39_1789]

22. Succinylornithine transaminase (SOTA), EC 2.6.1.81
   2-Oxoglutarate + N2-Succinyl-L-ornithine -> L-Glutamate + N2-Succinyl-L-glutamate 5-semialdehyde  (cytosol)
   Genes: astC [ECIAI39_1306]

23. Succinylglutamic semialdehyde dehydrogenase (SGSAD), EC 1.2.1.71
   H2O + NAD+ + N2-Succinyl-L-glutamate 5-semialdehyde -> 2 H+ + NADH + N2-Succinyl-L-glutamate  (cytosol)
   Genes: astD [ECIAI39_1308]

24. Succinylglutamate desuccinylase (SGDS), EC 3.5.1.96
   H2O + N2-Succinyl-L-glutamate -> L-Glutamate + Succinate  (cytosol)
   Genes: astE [ECIAI39_1310]

25. Pyrroline-5-carboxylate reductase (P5CR), EC 1.5.1.2
   1-Pyrroline-5-carboxylate + 2 H+ + NADPH -> NADP+ + L-Proline  (cytosol)
   Genes: proC [ECIAI39_0295]

26. Proline dehydrogenase (PROD2), EC 1.5.-.-, 1.5.99.8
   FAD + L-Proline -> 1-Pyrroline-5-carboxylate + FADH2 + H+  (cytosol)
   Genes: putA [ECIAI39_2141]

27. Spermidine synthase (SPMS), EC 2.5.1.16
   S-Adenosylmethioninamine + Putrescine -> 5-Methylthioadenosine + H+ + Spermidine  (cytosol)
   Genes: speE [ECIAI39_0121]

28. Methylthioadenosine nucleosidase (MTAN), EC 3.2.2.9, 3.2.2.16
   5-Methylthioadenosine + H2O -> 5-Methylthio-D-ribose + Adenine  (cytosol)
   Genes: pfs [ECIAI39_0163]

29. Glutathionylspermidine synthetase (GSPMDS), EC 6.3.1.8, 6.3.1.9
   ATP + Reduced glutathione + Spermidine -> ADP + Glutathionylspermidine + H+ + Phosphate  (cytosol)
   Genes: gss [ECIAI39_3484]

30. Glutathionylspermidine amidase (GSPMDA), EC 3.5.1.-, 3.5.1.78
   Glutathionylspermidine + H2O -> Reduced glutathione + Spermidine  (cytosol)
   Genes: gss [ECIAI39_3484]

31. Spermidine acetyltransferase (SPMDAT1), EC 2.3.1.57
   Acetyl-CoA + Spermidine -> N1-Acetylspermidine + CoA + H+  (cytosol)
   Genes: speG [ECIAI39_1474]

32. Spermidine acetyltransferase (N8) (SPMDAT2), EC 2.6.1.29, 2.3.1.57
   Acetyl-CoA + Spermidine -> CoA + H+ + N8-Acetylspermidine  (cytosol)
   Genes: speG [ECIAI39_1474]

33. Arginine succinyltransferase (AST), EC 2.3.1.109
   L-Arginine + Succinyl-CoA -> CoA + H+ + N2-Succinyl-L-arginine  (cytosol)
   Genes: astA [ECIAI39_1307]

34. Succinylarginine dihydrolase (SADH), EC 3.5.3.23
   2 H2O + 2 H+ + N2-Succinyl-L-arginine -> CO2 + 2 Ammonium + N2-Succinyl-L-ornithine  (cytosol)
   Genes: astB [ECIAI39_1309]

35. Ornithine Decarboxylase (ORNDC), EC 4.1.1.17
   H+ + Ornithine -> CO2 + Putrescine  (cytosol)
   Genes: speC [ECIAI39_3389]

36. Adenosylmethionine decarboxylase (ADMDC), EC 4.1.1.50
   S-Adenosyl-L-methionine + H+ -> S-Adenosylmethioninamine + CO2  (cytosol)
   Genes: speD [ECIAI39_0120]

37. Aminopropylcadaverine synthase (APCS), EC 2.5.1.16
   1,5-Diaminopentane + S-Adenosylmethioninamine -> 5-Methylthioadenosine + H+ + N-3-aminopropyl-1,5-diaminopentane  (cytosol)
   Genes: speE [ECIAI39_0121]

38. Arginine decarboxylase (ARGDCpp), EC 4.1.1.19
   L-Arginine + H+ -> Agmatine + CO2  (periplasm)
   Genes: speA [ECIAI39_3358]

39. Aminopeptidase (pro-gly) (AMPTASEPG)
   H2O + L-Prolinylglycine -> Glycine + L-Proline  (cytosol)
   Genes: pepA [ECIAI39_4733] or pepD [ECIAI39_0414] or pepB [ECIAI39_2724] or pepN [ECIAI39_2215]

40. Carbamoyl-phosphate synthase (glutamine-hydrolysing) (CBPS), EC 6.3.5.5
   2 ATP + L-Glutamine + H2O + Bicarbonate -> 2 ADP + Carbamoyl phosphate + L-Glutamate + 2 H+ + Phosphate  (cytosol)
   Genes: carA [ECIAI39_0033] and carB [ECIAI39_0034]

Genes: gabT, puuE, argB, argA, argE, astC, argD, speB, argC, speD, adiA, speA, argH, argG, pepA, pepD, pepB, pepN, speE, carA, carB, astA, proA, yihU, proB, gss, pfs, argI, speC, putA, proC, ygjG, gabD, yneI, astB, astE, astD, speG, tyrB